EC 1.10.3.2: laccase (BRENDA) (part 7 of 24)
Reaction: 4 benzenediol +
Subunits in Melanocarpus albomyces: x * 70000, recombinant nonglycosylated enzyme expressed in Trichodrma reesei, SDS-PAGE, x * 100000, recombinant glycosylated enzyme expressed in Saccharomyces cerevisiae, SDS-PAGE [Andberg 2009]; in MaL, the four C-terminal amino acids of the mature protein penetrate into a tunnel leading towards the trinuclear site. The C-terminal carboxylate group forms a hydrogen bond with a side chain of His140, which also coordinates to the type 3 copper, three-dimensional structure of mutant L559A, overview [Andberg 2009]
Molecular weight in Melanocarpus albomyces: 80000 Da (gel filtration) [Kiiskinen 2002]; 70000 Da (x * 70000, recombinant nonglycosylated enzyme expressed in Trichodrma reesei, SDS-PAGE, x * 100000, recombinant glycosylated enzyme expressed in Saccharomyces cerevisiae, SDS-PAGE) [Andberg 2009]; 100000 Da (x * 70000, recombinant nonglycosylated enzyme expressed in Trichodrma reesei, SDS-PAGE, x * 100000, recombinant glycosylated enzyme expressed in Saccharomyces cerevisiae, SDS-PAGE) [Andberg 2009]
pH optimum in Melanocarpus albomyces: 5-7.5 (substrate guaiacol) [Kiiskinen 2002]; 6-7 (substrate syringaldazine) [Kiiskinen 2002]; 4 [Andberg 2009]; 4.5-5 (assay at) [Frasconi 2010]
pH range in Melanocarpus albomyces: 3-8 (activity range) [Andberg 2009]
Temperature optimum in Melanocarpus albomyces: 22-25 °C (assay at) [Andberg 2009]; 25 °C (assay at) [Frasconi 2010]
pI in Melanocarpus albomyces: 3.55 (recombinant MaL, expressed in Saccharomyces cerevisiae, has several pI forms, whereas the recombinant MaL, produced in Trichoderma reesei only had one pI form at pI 4.0) [Andberg 2009]
pH stability in Melanocarpus albomyces: 5.5-8 (the L559A mutant remains stable within this pH range after 330 h at 4°C, the enzyme looses 60% at pH 5.0, and 95% at pH 4.0 after 330 h. No activity remains at pH 3.0 and pH 2.0 after 330 h) [Andberg 2009]
Thermal stability in Melanocarpus albomyces: 60 °C (half life 5 h) [Kiiskinen 2002]; 40 °C (half-life of recombinant, expressed in Saccharomyces cerevisiae, wild-type enzyme is over 50 h, and of the L559A mutant is 24 h) [Andberg 2009]; 50 °C (half-life of recombinant, expressed in Saccharomyces cerevisiae, wild-type enzyme is 23 h, and of the L559A mutant is 6 h) [Andberg 2009]; 60 °C (half-life of recombinant, expressed in Saccharomyces cerevisiae, wild-type enzyme is 4.5 h, and of the L559A mutant is below 10 min) [Andberg 2009]
Crystal structure in Melanocarpus albomyces: purified recombinant enzyme, at 22 °C in hanging drops by combining 0.002 ml of 8 mg/ml protein in sodium acetate, pH 5.0, with 0.002 ml of reservoir solution, the reservoir solution contains 13% PMME 2000, 0.1 M ammonium sulfate, and 0.1 M sodium acetate at pH 4.5, microseeding, space group C2, X-ray diffraction structure determination and analysis at 2.0 A resolution [Hakulinen 2006]; purified recombinant mutant L559A, by vapor diffusion method at 20°C, 10 mg/ml protein mixed with 15% PMME 2000, 0.2 M ammonium sulfate, and 0.1 M sodium acetate, pH 4.5, microseeding using 13% PMME 2000 and an equilibrium time of 4 h,usage of 25% glycerol as cryoprotectant, X-ray diffraction structure determination and analysis at 2. A resolution by molecular replacement [Andberg 2009]
Cloning in Melanocarpus albomyces: expression in Trichoderma reesei [Hakulinen 2006]; expression of wild-type and mutant enzymes in Trichoderma reesei and Saccharomyces cerevisiae, expression of mutant L559A in Saccharomyces cerevisiae. The yeast is not able to process MaL correctly, and the additional 14 amino acids are present in the protein. Therefore, expression is performed with another construct, pMS175, where mature MaL cDNA, with a stop codon, is introduced after the C-terminal processing site. Changes in the C-terminus of MaL cause major defects in protein production in both expression hosts [Andberg 2009]; enzyme expression in Trichoderma reesei under the strong cbh1 (cel7A) promoter in a strain in which the major cellulase gene cbh1 is disrupted [Frasconi 2010]
Purification in Melanocarpus albomyces: recombinant wild-type and mutant enzymes from Trichoderma reesei and Saccharomyces cerevisiae by two different steps of anion exchange chromatography, hydrophobic interaction chromatography, and gel filtration [Andberg 2009]; recombinant enzyme from a Trichoderma reeseicbh1 cbh1 disruption mutant strain [Frasconi 2010]
Application in Melanocarpus albomyces: biotechnology (expression of non-fused enzyme and hydrophobin-enzyme fusion protein in Trichoderma reesei, intracellular accumulation and degradation of fusion protein, production of non-fused enzyme at up to 920 mg per l of fed-batch culture, purification from culture supernatant) [Kiiskinen 2004]
Names used in Melanocarpus albomyces: blue multicopper oxidase [Hakulinen 2006]; p-diphenol dioxygen oxidoreductase [Hakulinen 2006, Andberg 2009]; MAL [Andberg 2009]

Protein in Trametes sanguinea: a white rot fungus [Lu 2007]; studied in [Garcia 2007]; C1JCL7 [Vite-Vallejo 2009]; strains KUM 60953 and KUM 60954 isolated from Shah Alam in Malaysia, and from Thailand, respectively [Munusamy 2008]
Natural substrates and products in Trametes sanguinea: laccase couples catalytic oxidation of lignin with the four electron reduction of oxygen, the final product is water without any harmful intermediate making laccase the best candidate for the environmentally benign bleaching process [Garcia 2007]
Substrates and products in Trametes sanguinea: 2,2'-azinobis(3-ethylbenzothiazoline-6-sulfonic acid) + O2 -> ? [Lu 2007, Garcia 2007]; 2,6-dimethoxyphenol + O2 -> 3,3',5,5'-tetramethoxy-4-diphenoquinone + H2O (preferred substrate; product: i.e. coerulignone) [Lu 2007, Garcia 2007]; decolorization of an anthraquinone dye by the enzyme, best at pH 3.0 and 50°C, overview [Lu 2007]; syringaldazine + O2 -> ? [Lu 2007, Garcia 2007, Vite-Vallejo 2009]; guaiacol + O2 -> ? [Garcia 2007, Vite-Vallejo 2009]; substrate specificity, overview, no activity with tyrosine, phenol, vanillin, and gallic acid [Garcia 2007]; 2,2'-azino-bis(3-ethylbenzthiazoline-6-sulfonic acid) + O2 -> ? [Vite-Vallejo 2009]; 2-dianisidine + O2 -> ? [Vite-Vallejo 2009]
Metals and ions in Trametes sanguinea: Cu2+ (a multicopper oxidase) [Lu 2007, Garcia 2007]; Cu2+ (the enzyme contains 4 copper molecules per enzyme molecule, structure overview) [Vite-Vallejo 2009]
Inhibitors (-) in Trametes sanguinea: dithiothreitol (strong inhibition at 1 mM) [Lu 2007]; EDTA (slight inhibition) [Lu 2007]; L-cysteine (strong inhibition at 1 mM) [Lu 2007]; Sodium azide (strong inhibition at 0.1 mM) [Lu 2007]; 2-mercaptoethanol (93% inhibition at 1 mM) [Garcia 2007]; HgCl2 (46% inhibition at 51 mM) [Garcia 2007]; L-cysteine (98% inhibition at 1 mM) [Garcia 2007]; no inhibition by DMSO up to 25 mM [Garcia 2007]; NaF (53% inhibition at 0.1 mM) [Garcia 2007]; NaN3 (77% inhibition at 0.01 mM) [Garcia 2007]; Urea (inactivation at 5 M, 50% inhibition at about 2 M) [Vite-Vallejo 2009]
KM in Trametes sanguinea: 0.077 mM for 2,2'-azinobis(3-ethylbenzothiazoline-6-sulfonic acid) (pH 3.0, 25°C) [Lu 2007]; 0.091 mM for syringaldazine (pH 5.0, 25°C) [Lu 2007]; 0.203 mM for 2,6-dimethoxyphenol (pH 4.0, 25°C) [Lu 2007]; 0.0083 mM for syringaldazine (pH 4.2, 50°C) [Garcia 2007]; 0.058 mM for 2,2'-azinobis(3-ethylbenzothiazoline-6-sulfonic acid) (pH 4.2, 50°C) [Garcia 2007]; 0.37 mM for guaiacol (pH 4.2, 50°C) [Garcia 2007]; 0.015 mM for 2-dianisidine (pH 4.5, 22°C, deglycosylated enzyme) [Vite-Vallejo 2009]; 0.044 mM for 2-dianisidine (pH 4.5, 22°C, native enzyme) [Vite-Vallejo 2009]; 0.102 mM for 2,2'-azino-bis(3-ethyl-benzothiazoline-6-sulfonic acid) (pH 4.5, 22°C, deglycosylated enzyme) [Vite-Vallejo 2009]; 0.102 mM for syringaldazine (pH 4.5, 22°C, native enzyme) [Vite-Vallejo 2009]; 0.106 mM for 2,2'-azino-bis(3-ethyl-benzothiazoline-6-sulfonic acid) (pH 4.5, 22°C, native enzyme) [Vite-Vallejo 2009]; 0.156 mM for syringaldazine (pH 4.5, 22°C, deglycosylated enzyme) [Vite-Vallejo 2009]; 0.25 mM for guaiacol (pH 4.5, 22°C, native enzyme) [Vite-Vallejo 2009]; 0.367 mM for guaiacol (pH 4.5, 22°C, deglycosylated enzyme) [Vite-Vallejo 2009]
kcat in Trametes sanguinea: 0.26 s-1 for syringaldazine (pH 5.0, 25°C) [Lu 2007]; 6.91 s-1 for 2,6-dimethoxyphenol (pH 4.0, 25°C) [Lu 2007]; 51.52 s-1 for syringaldazine (pH 5.0, 25°C) [Lu 2007]; 68.87 s-1 for 2,2'-azinobis(3-ethylbenzothiazoline-6-sulfonic acid) (pH 3.0, 25°C) [Lu 2007]; 2.05 s-1 for guaiacol (pH 4.5, 22°C, native enzyme) [Vite-Vallejo 2009]; 3 s-1 for guaiacol (pH 4.5, 22°C, deglycosylated enzyme) [Vite-Vallejo 2009]; 4.9 s-1 for 2-dianisidine (pH 4.5, 22°C, deglycosylated enzyme) [Vite-Vallejo 2009]; 9.4 s-1 for 2-dianisidine (pH 4.5, 22°C, native enzyme) [Vite-Vallejo 2009]; 39.9 s-1 for syringaldazine (pH 4.5, 22°C, native enzyme) [Vite-Vallejo 2009]; 48.6 s-1 for 2,2'-azino-bis(3-ethyl-benzothiazoline-6-sulfonic acid) (pH 4.5, 22°C, deglycosylated enzyme) [Vite-Vallejo 2009]; 59.3 s-1 for 2,2'-azino-bis(3-ethyl-benzothiazoline-6-sulfonic acid) (pH 4.5, 22°C, native enzyme) [Vite-Vallejo 2009]; 65.8 s-1 for syringaldazine (pH 4.5, 22°C, deglycosylated enzyme) [Vite-Vallejo 2009]
Specific activity in Trametes sanguinea: 340.8 µmol/min/mg (purified enzyme) [Lu 2007]; 20 µmol/min/mg (purified enzyme, substrate syringaldazine) [Garcia 2007]; 69 µmol/min/mg (purified native enzyme, substrate 2,2'-azinobis(3-ethylbenzo-6-thiazolinesulfonic) acid) [Vite-Vallejo 2009]
Source tissue in Trametes sanguinea: cultured on potato dextrose agar [Lu 2007]; mycelium [Vite-Vallejo 2009, Munusamy 2008]
Post-translational modification in Trametes sanguinea: glycoprotein (the enzyme is N-glycosylated, five possible N-glycosylation sites at N74, N237, N311, N354, and N362, profile, overview) [Vite-Vallejo 2009]
Subunits in Trametes sanguinea: x * 61400, SDS-PAGE [Lu 2007]; monomer (1 * 69000, SDS-PAGE) [Garcia 2007]; x * 68000, SDS-PAGE [Vite-Vallejo 2009]; three-dimensional structure modelling, overview [Vite-Vallejo 2009]; x * 71000, enzyme from strain KUM 60953, SDS-PAGE, x * 74000, enzyme from strain KUM 60954, SDS-PAGE [Munusamy 2008]
Molecular weight in Trametes sanguinea: 61400 Da (x * 61400, SDS-PAGE) [Lu 2007]; 68000 Da (gel filtration) [Garcia 2007]; 69000 Da (1 * 69000, SDS-PAGE) [Garcia 2007]; 68000 Da (x * 68000, SDS-PAGE) [Vite-Vallejo 2009]; 71000 Da (x * 71000, enzyme from strain KUM 60953, SDS-PAGE, x * 74000, enzyme from strain KUM 60954, SDS-PAGE) [Munusamy 2008]; 74000 Da (x * 71000, enzyme from strain KUM 60953, SDS-PAGE, x * 74000, enzyme from strain KUM 60954, SDS-PAGE) [Munusamy 2008]
pH optimum in Trametes sanguinea: 3-5 (dependent on the substrate) [Lu 2007]; 4.2 (with substrate syringaldazine) [Garcia 2007]; 4.5 (assay at, substrate 2,2'-azinobis(3-ethylbenzo-6-thiazolinesulfonic) acid) [Vite-Vallejo 2009]; 5 [Munusamy 2008]
pH range in Trametes sanguinea: 2-5 (the purified enzyme is highly active within this range) [Lu 2007]; 3-10 [Vite-Vallejo 2009]; 3-7 (a sharp drop in activity at above pH 6.0, pH profile) [Munusamy 2008]
Temperature optimum in Trametes sanguinea: 65 °C [Lu 2007]; 50 °C (with substrate syringaldazine) [Garcia 2007]; 22 °C (assay at room temperature) [Vite-Vallejo 2009]; 40 °C [Munusamy 2008]
Temperature range in Trametes sanguinea: 35-55 °C [Garcia 2007]; 30-90 °C (activity range) [Vite-Vallejo 2009]; temperature profile [Munusamy 2008]
pI in Trametes sanguinea: 4.5 (isoelectric focussing) [Vite-Vallejo 2009]
pH stability in Trametes sanguinea: 3-5 (stable, pH stability profile) [Munusamy 2008]
Thermal stability in Trametes sanguinea: 40 °C (purified enzyme, stable up to) [Lu 2007]; 50 °C (purified enzyme, rapid decrease in activity) [Lu 2007]; 50 °C (purified enzyme, 93% remaining activity after 24 h, 76% remaining activity after 48 h) [Garcia 2007]; 60 °C (purified enzyme, 2 h, 80% remaining activity) [Garcia 2007]; 70 °C (purified enzyme, 2 h, 40% remaining activity) [Garcia 2007]; 80 °C (purified enzyme, 2 h, 5% remaining activity, half-life at 80°C is 20 min) [Garcia 2007]; 20-70 °C (temperature stability profiles of native and deglycosylated enzymes, overview) [Vite-Vallejo 2009]; 60 °C (stable below, temperature stability profile) [Munusamy 2008]
Storage in Trametes sanguinea: 0-4°C, pH 5.0-7.0, concentrated or lyophilized enzyme, stable for 4 months [Munusamy 2008]; 40°C, 24 h, concentrated or lyophilized enzyme, stable in presence of 1% acetonitrile [Munusamy 2008]
Organic solvents in Trametes sanguinea: acetonitrile (stabilizes the concentrated or lyophilized enzyme at 1%) [Munusamy 2008]
Cloning in Trametes sanguinea: DNA and amino acid sequence determination and analysis [Vite-Vallejo 2009]
Purification in Trametes sanguinea: native enzyme 3.61fold by ultrafiltration, anion exchange chromatography, and gel filtration [Lu 2007]; native enzyme purified 54.1fold by two steps of hydrophobic interaction chromatography [Garcia 2007]; native enzyme by ammonium sulfate fractionation, cation exchange chromatography, ultrafiltration, and gel filtration to homogeneity [Vite-Vallejo 2009]
Names used in Trametes sanguinea: the enzyme is a blue laccase [Vite-Vallejo 2009]

Protein in Lentinula edodes: studied in [D'Annibale 1996, Nagai 2003, Forootanfar 2016]; LeLcc1 (Q8WZG3) (gene lcc1; gene lcc1) [Sakamoto 2008]; lcc4 (C5NN27) [Stanzione 2020]
Natural substrates and products in Lentinula edodes: involved in melanin synthesis [Nagai 2003]
Substrates and products in Lentinula edodes: 2 catechol + O2 -> 2 6-hydroxycyclohexa-2,4-dienone + 2 H2O [D'Annibale 1996]; 2,6-dimethoxyphenol + O2 -> ? + H2O [D'Annibale 1996, Nagai 2003]; 4-methylcatechol + O2 -> 6-hydroxy-4-methylcyclohexa-2,4-dienone + H2O [D'Annibale 1996]; caffeic acid + O2 -> ? [D'Annibale 1996]; dopa + O2 -> ? [D'Annibale 1996]; ferulic acid + O2 -> 3-(4-hydroxy-3-oxo-cyclohexa-1,5-dienyl)-acrylic acid + H2O [D'Annibale 1996]; gallic acid + O2 -> ? [D'Annibale 1996]; guaiacol + O2 -> 6-methoxycyclohexa-2,4-dienone + H2O [D'Annibale 1996]; o-chlorophenol + O2 -> ? + H2O [D'Annibale 1996]; p-chlorophenol + O2 -> ? + H2O [D'Annibale 1996]; p-coumaric acid + O2 -> ? + H2O [D'Annibale 1996]; p-cresol + O2 -> 6-hydroxy-4-methylcyclohexa-2,4-dienone + H2O [D'Annibale 1996]; p-methoxyphenol + O2 -> ? + H2O [D'Annibale 1996]; phenol + O2 -> ? + H2O [D'Annibale 1996]; pyrogallol + O2 -> ? [D'Annibale 1996]; quinol + O2 -> ? + H2O [D'Annibale 1996]; sinapic acid + O2 -> 3-(3,5-dimethoxy-4-oxo-cyclohexa-1,5-dienyl)-acrylic acid + H2O [D'Annibale 1996]; 2,2'-azinobis(3-ethylbenzothiazoline-6-sulfonic acid) + O2 -> ? + H2O [Nagai 2003]; 4-phenylenediamine + O2 <=> ? [Nagai 2003]; beta-(3,4-dihydroxyphenyl)alanine + O2 -> beta-(3,4-dihydroxyphenyl)alanine quinone + H2O (i.e. L-dopa) [Nagai 2003]; catechol + O2 -> ? + H2O [Nagai 2003]; ferulic acid + O2 -> ? + H2O [Nagai 2003]; guaiacol + O2 -> ? + H2O [Nagai 2003]; no substrate: tyrosine, veratryl alcohol [Nagai 2003]; p-phenylenediamine + O2 -> ? + H2O [Nagai 2003]; pyrogallol + O2 -> ? + H2O [Nagai 2003]
Metals and ions in Lentinula edodes: copper [D'Annibale 1996, Nagai 2003]
Inhibitors (-) in Lentinula edodes: azide (100% inhibition at 0.1 mM) [D'Annibale 1996]; diethyldithiocarbamate (35% inhibition at 1 mM) [D'Annibale 1996]; sodium dodecylsulfate (50% inhibition at 1 mM) [D'Annibale 1996]; HgCl2 (1 mM, 67% residual activity) [Nagai 2003]; MnCl2 (1 mM, 83% residual activity) [Nagai 2003]; SnCl2 (1 mM, 69% residual activity) [Nagai 2003]
KM in Lentinula edodes: 0.03 mM for pyrogallol [D'Annibale 1996]; 0.043 mM for caffeic acid [D'Annibale 1996]; 0.08 mM for 2,6-dimethoxyphenol [D'Annibale 1996]; 0.09 mM for guaiacol [D'Annibale 1996]; 0.11 mM for hydroquinone [D'Annibale 1996]; 0.11 mM for Sinapic acid [D'Annibale 1996]; 0.13 mM for gallic acid [D'Annibale 1996]; 0.175 mM for 4-methyl-catechol [D'Annibale 1996]; 0.22 mM for catechol [D'Annibale 1996]; 0.24 mM for ferulic acid [D'Annibale 1996]; 0.24 mM for p-coumaric acid [D'Annibale 1996]; 0.33 mM for p-methoxy-phenol [D'Annibale 1996]; 0.65 mM for levo-dopa [D'Annibale 1996]; 1.35 mM for o-Chlorophenol [D'Annibale 1996]; 1.74 mM for p-chlorophenol [D'Annibale 1996]; 2.2 mM for p-Cresol [D'Annibale 1996]; 0.127 mM for 2,2'-azinobis(3-ethylbenzothiazoline-6-sulfonic acid) (30°C, pH 3.0) [Nagai 2003]; 0.35 mM for guaiacol (30°C, pH 4.0) [Nagai 2003]; 0.351 mM for 2,6-dimethoxyphenol (30°C, pH 3.0) [Nagai 2003]; 1.22 mM for beta-(3,4-dihydroxyphenyl)alanine (30°C, pH 4.0) [Nagai 2003]; 1.39 mM for ferulic acid (30°C, pH 5.0) [Nagai 2003]; 1.72 mM for catechol (30°C, pH 3.0) [Nagai 2003]; 1.72 mM for 4-phenylenediamine (30°C, pH 4.0) [Nagai 2003]; 24.6 mM for pyrogallol (30°C, pH 3.0) [Nagai 2003]
Specific activity in Lentinula edodes: 305 µmol/min/mg (pH 3.0, 30°C) [Nagai 2003]
Function in Lentinula edodes: physiological function (the enzyme is involved in melanin synthesis) [Forootanfar 2016]
Source tissue in Lentinula edodes: fruit (fully browned gill) [Nagai 2003]; fruit body (gill) [Sakamoto 2008]; mycelium [Sakamoto 2008]; primordium [Sakamoto 2008]
Post-translational modification in Lentinula edodes: glycoprotein (sugar content 7.5%) [D'Annibale 1996]; glycoprotein (8.6% carbohydrate content) [Nagai 2003]
Variants in Lentinula edodes: construction of a chimeric form of lcc1, CaMV35Sp:clcc1 [Sakamoto 2008]; laccase Lcc4/1, composed of the N-terminus of the Lcc4 and the C-terminus of the Lcc1 laccases [Stanzione 2020]; laccase Lcc4/1, composed of the N-terminus of the Lcc4 and the C-terminus of the Lcc1 laccases. The fusion enzyme is more efficient, compared to Lcc1, in decolorizing RBBR and poly-R478, even if the latter is only in the presence of a redox mediator [Stanzione 2020]
Subunits in Lentinula edodes: dimer (2 * 37000, SDS-PAGE) [D'Annibale 1996]; monomer (1 * 58000, SDS-PAGE) [Nagai 2003]
Molecular weight in Lentinula edodes: 37000 Da (2 * 37000, SDS-PAGE) [D'Annibale 1996]; 74000 Da (gel filtration) [D'Annibale 1996]; 53000 Da (gel filtration) [Nagai 2003]; 58000 Da (1 * 58000, SDS-PAGE) [Nagai 2003]; 67000 Da [Forootanfar 2016]
pH optimum in Lentinula edodes: 4-4.2 [D'Annibale 1996]; 3 (substrates 2,2-azinobis(3-ethylbenzothiazoline-6-sulfonic acid), 2,6-dimethoxyphenol, catechol, pyrogallol) [Nagai 2003]; 4 (substrates guaiacol, beta-(3,4-dihydroxyphenyl)alanine, p-phenylendiamine) [Nagai 2003]; 5 (substrate ferulic acid) [Nagai 2003]
Temperature optimum in Lentinula edodes: 50 °C [D'Annibale 1996]; 40 °C [Nagai 2003]
pI in Lentinula edodes: 7.1 (isoelectric focusing) [Nagai 2003]
pH stability in Lentinula edodes: 6 (30°C, stable for 16 h) [Nagai 2003]
Thermal stability in Lentinula edodes: 40 °C (stable for at least 12 h) [D'Annibale 1996]; 50 °C (half life 130 min) [D'Annibale 1996]; 30 °C (pH 6.0, stable for 16 h) [Nagai 2003]; 50 °C (stable up to) [Nagai 2003]; 60 °C (30 min, 33% loss of activity) [Nagai 2003]
Cloning in Lentinula edodes: gene lcc1, DNA and amino acid sequence determination and analysis, tissue-specific expression analysis by realtime PCR, functional ectopic expression of both wild-type and chimeric Lcc1 in Nicotiana tabacum BY-2 cells using the CaMV35S promoter and secretion of the recombinant enzymes [Sakamoto 2008]; expression of laccase Lcc4/1 (composed of the N-terminus of the Lcc4 and the C-terminus of the Lcc1 laccases) in tobacco cell culture [Stanzione 2020]
Purification in Lentinula edodes: recombinant enzyme from Nicotiana tabacum BY-2 cell culture supernatant by hydrophobic interaction and anion exchange chromatography [Sakamoto 2008]
Application in Lentinula edodes: environmental protection: laccases are of interest in the field of bioremediation because of their ability to oxidize both phenolic and nonphenolic lignin-related compounds, as well as environmental pollutants such as endocrine-disrupting chemicals, pesticides, herbicides, and certain explosives [Sakamoto 2008]
Names used in Lentinula edodes: Lcc2 [Nagai 2003]; Lcc [Sakamoto 2008]; lcc1 [Stanzione 2020]; Lcc4 [Stanzione 2020]

Protein in Coprinopsis cinerea: studied in [Xu 2001, Kulys 2005]; CC1G_00690 (A8N3P5) (gene CcLCC5I) [Lin 2013]; lcc6 (Q08AC1) [Wang 2014]; lcc9 (Q08AB8) [Xu 2019]
Substrates and products in Coprinopsis cinerea: 2,2'-azinobis(3-ethylbenzothiazoline-6-sulfonic acid) + O2 -> ? [Xu 2001]; methyl syringate -> ? + H2O [Xu 2001]; 2,2,6,6-tetramethyl-piperidine-1-oxyl radical + O2 -> ? (i.e. TEMPO, model of synergistic TEMPO and activator PSPX oxidation) [Kulys 2005]; 2,2'-azino-bis(3-ethylbenzthiazoline-6-sulfonic acid) + O2 -> ? [Lin 2013]; guaiacol + O2 -> ? [Lin 2013]; 2,2'-azino-bis-(3-ethylbenzthiazoline-6-sulfonic acid) + O2 -> ? [Wang 2014]; 2,6-dimethoxyphenol + O2 -> ? [Wang 2014]; 2,2'-azino-bis(3-ethylbenzothiazoline-6-sulfonic acid), as a mediator, is necessary in decolorizing Malachite green [Wang 2014]; 2,2'-azino-bis(3-ethylbenzothiazoline-6-sulfonic acid) + O2 -> ? [Xu 2019]; acid red 6B + O2 -> ? (addition of mediators including methyl syringate, 3,5-dimethoxy-4-hydroxybenzaldehyde, syringic acid, 1-hydroxybenzotriazole, and 2,2'-azino-bis(3-ethylbenzothiazoline-6-sulfonic acid) strongly promote the decolorization rates of the recombinant enzyme rLcc9 on the dyes. Methyl syringate is the best mediator. The decolorization rate of acid red 6B is 98.6%) [Xu 2019]; indigo carmine + O2 -> ? (addition of mediators including methyl syringate, 3,5-dimethoxy-4-hydroxybenzaldehyde, syringic acid, 1-hydroxybenzotriazole, and 2,2'-azino-bis(3-ethylbenzothiazoline-6-sulfonic acid) strongly promote the decolorization rates of the recombinant enzyme rLcc9 on the dyes. Methyl syringate is the best mediator. The decolorization rate of Indigo carmine is 99.1%) [Xu 2019]; reactive 203 brilliant orange K-7R + O2 -> ? (addition of mediators including methyl syringate, 3,5-dimethoxy-4-hydroxybenzaldehyde, syringic acid, 1-hydroxybenzotriazole, and 2,2'-azino-bis(3-ethylbenzothiazoline-6-sulfonic acid) strongly promote the decolorization rates of the recombinant enzyme rLcc9 on the dyes. Methyl syringate is the best mediator. The decolorization rate of reactive 203 brilliant orange K-7R is 94.9%) [Xu 2019]; reactive blue M-2GE + O2 -> ? (addition of mediators including methyl syringate, 3,5-dimethoxy-4-hydroxybenzaldehyde, syringic acid, 1-hydroxybenzotriazole, and 2,2'-azino-bis(3-ethylbenzothiazoline-6-sulfonic acid) strongly promote the decolorization rates of the recombinant enzyme rLcc9 on the dyes. Methyl syringate is the best mediator. The decolorization rate of reactive blue M-2GE is 71.9%) [Xu 2019]; reactive brilliant red KD-8B + O2 -> ? (addition of mediators including methyl syringate, 3,5-dimethoxy-4-hydroxybenzaldehyde, syringic acid, 1-hydroxybenzotriazole, and 2,2'-azino-bis(3-ethylbenzothiazoline-6-sulfonic acid) strongly promote the decolorization rates of the recombinant enzyme rLcc9 on the dyes. Methyl syringate is the best mediator. The decolorization rate of reactive brilliant red KD-8B is 89.2%) [Xu 2019]
Substrates and products in Coprinopsis cinerea: reactive brilliant red KM-8B + O2 -> ? (addition of mediators including methyl syringate, 3,5-dimethoxy-4-hydroxybenzaldehyde, syringic acid, 1-hydroxybenzotriazole, and 2,2'-azino-bis(3-ethylbenzothiazoline-6-sulfonic acid) strongly promote the decolorization rates of the recombinant enzyme rLcc9 on the dyes. Methyl syringate is the best mediator. The decolorization rate of reactive brilliant red KM-8B is 82.5%) [Xu 2019]; syringaldazine + O2 -> ? [Xu 2019]
Metals and ions in Coprinopsis cinerea: Cu2+ (copper-containing enzyme) [Kulys 2005]; except for copper ions, most metal ions inhibit the laccase activity at a high concentration of about 10 mM, EDTA has no inhibitory effect on the laccase activity [Lin 2013]; copper (copper-containing enzyme) [Xu 2019]
Activators (+) in Coprinopsis cinerea: 10-(3-propylsulfonate) phenoxazine (i.e. PSPX, activates 541times, model of synergistic substrate TEMPO and PSPX oxidation) [Kulys 2005]
Inhibitors (-) in Coprinopsis cinerea: Al3+ (activating at 1 mM, inhibitory at 10 mM) [Lin 2013]; Ba2+ (activating at 1 mM, inhibitory at 10 mM) [Lin 2013]; Ca2+ (activating at 1 mM, inhibitory at 10 mM) [Lin 2013]; Cr3+ (activating at 1 mM, inhibitory at 10 mM) [Lin 2013]; dithiothreitol [Lin 2013]; Fe2+ (activating at 1 mM, inhibitory at 10 mM) [Lin 2013]; Fe3+ (activating at 1 mM, inhibitory at 10 mM) [Lin 2013]; K+ (activating at 1 mM, inhibitory at 10 mM) [Lin 2013]; L-cysteine [Lin 2013]; Li+ (activating at 1 mM, inhibitory at 10 mM) [Lin 2013]; Mg2+ (activating at 1 mM, inhibitory at 10 mM) [Lin 2013]; Mn2+ (activating at 1 mM, inhibitory at 10 mM) [Lin 2013]; except for copper ions, most metal ions inhibit the laccase activity at a high concentration of about 10 mM, EDTA has no inhibitory effect on the laccase activity [Lin 2013]; Na+ (activating at 1 mM, inhibitory at 10 mM) [Lin 2013]; NaN3 [Lin 2013]; sodium dodecylsulfate [Lin 2013]; sodium sulfite [Lin 2013]; sodium thiosulfate [Lin 2013]; Zn2+ (activating at 1 mM, inhibitory at 10 mM) [Lin 2013]; Al3+ (strongly inhibits at 10 mM) [Wang 2014]; Fe3+ (strongly inhibits at 10 mM) [Wang 2014]; Mn2+ (strongly inhibits at 10 mM) [Wang 2014]; SDS (1 mM, 98% inhibition) [Wang 2014]; sodium thiosulfate (1 mM, 98% inhibition) [Wang 2014]; Zn2+ (strongly inhibits at 10 mM) [Wang 2014]
KM in Coprinopsis cinerea: dependency on source of enzyme, pH, inhibition by F- [Xu 2001]; MichaelisMenten kinetics, laccases copper type I redox potential [Kulys 2005]; 0.086 mM for 2,2'-azino-bis(3-ethylbenzthiazoline-6-sulfonic acid) (pH 3.0, 30°C) [Lin 2013]; 17.6 mM for guaiacol (pH 3.0, 30°C) [Lin 2013]; 0.149 mM for 2,2'-azino-bis-(3-ethylbenzthiazoline-6-sulfonic acid) (pH 3.0, 37°C) [Wang 2014]; 1.5-2 mM for 2,6-dimethoxyphenol (pH 3.0, 37°C) [Wang 2014]
kcat in Coprinopsis cinerea: 0.211 s-1 for guaiacol (pH 3.0, 30°C) [Lin 2013]; 4.22 s-1 for 2,2'-azino-bis(3-ethylbenzthiazoline-6-sulfonic acid) (pH 3.0, 30°C) [Lin 2013]; 2.3 s-1 for 2,6-dimethoxyphenol (pH 3.0, 37°C) [Wang 2014]; 32.03 s-1 for 2,2'-azino-bis-(3-ethylbenzthiazoline-6-sulfonic acid) (pH 3.0, 37°C) [Wang 2014]
kcat/KM in Coprinopsis cinerea: 0.012 mM-1 s-1 for guaiacol (pH 3.0, 30°C) [Lin 2013]; 49.1 mM-1 s-1 for 2,2'-azino-bis(3-ethylbenzthiazoline-6-sulfonic acid) (pH 3.0, 30°C) [Lin 2013]
Specific activity in Coprinopsis cinerea: 3138 µmol/min/mg (pH and temperature not specified in the publication, laccase activity in the culture supernatant) [Xu 2019]
Source tissue in Coprinopsis cinerea: commercial preparation [Kulys 2005]
Subunits in Coprinopsis cinerea: x * 56800, SDS-PAGE [Lin 2013]; 1 * 57400, SDS-PAGE [Wang 2014]
Molecular weight in Coprinopsis cinerea: 56800 Da (x * 56800, SDS-PAGE) [Lin 2013]; 60200 Da (MALDI-TOF) [Xu 2019]
pH optimum in Coprinopsis cinerea: 5.5 (assay at) [Kulys 2005]; 3 (with substrate 2,2'-azino-bis(3-ethylbenzthiazoline-6-sulfonic acid)) [Lin 2013]; 3 [Wang 2014]; 2.5 (subatrate: 2,2'-azino-bis(3-ethylbenzothiazoline-6-sulfonic acid)) [Xu 2019]; 6.5 (substrate: syringaldazine) [Xu 2019]
pH range in Coprinopsis cinerea: 4.5-7.3 [Kulys 2005]; 2-7 (activity range, profile, overview) [Lin 2013]; 2.3-4 (pH 2.3: about 40% of maximal activity, pH 4.0: about 75% of maximal activity) [Wang 2014]
Temperature optimum in Coprinopsis cinerea: 25 °C (assay at) [Kulys 2005]; 55 °C (with substrate 2,2'-azino-bis(3-ethylbenzthiazoline-6-sulfonic acid)) [Lin 2013]; 40 °C [Wang 2014]; 60 °C (subatrate: 2,2'-azino-bis(3-ethylbenzothiazoline-6-sulfonic acid)) [Xu 2019]; 70 °C (substrate: syringaldazine) [Xu 2019]
Temperature range in Coprinopsis cinerea: 30-70 °C (optimum temperature of CcLCC5I is 55°C, the activity of laccase is high from 30 to 50°C, when the temperature is over 55°C, the activity declines more, when the temperature reaches 70°C, the relative activity of Lcc is only 23%, profile, overview) [Lin 2013]; 20-60 °C (20°C: about 60% of maximal activity, 60°C: about 50% of maximal activity) [Wang 2014]
pH stability in Coprinopsis cinerea: 3-5.6 (after treatment with citrate-phosphate buffer (pH 3.0-5.6) for 24 h, enzyme activity is not lost) [Wang 2014]; 6.5 (wild-type enzyme Lcc9 and recombinant enzyme expressed in Pichia pastoris retain about 60% of their original activities) [Xu 2019]; 8.5 (1 h, 60°C, wild-type enzyme Lcc9 retains 11.8% of its original activity while the recombinant enzyme expressed in Pichia pastoris retains 63.2% of its original activity) [Xu 2019]
Thermal stability in Coprinopsis cinerea: 60 °C (recombinant enzyme, stable up to) [Lin 2013]; 60 °C (the stability of laccase is not affected by temperatures below 60°C) [Wang 2014]; 80 °C (the remaining activity is 37% and 7% following treatment for 10 min and 60 min) [Wang 2014]; 60 °C (pH 4.5, half-life of wild-type enzyme Lcc9 is 24 min, half-life of the recombinant enzyme expressed in Pichia pastoris is 15 min) [Xu 2019]
Stability in Coprinopsis cinerea: the activity of CcLCC5I is stable after incubation for 16 h at 4°C in 0.2 M citrate-phosphate buffer at weakly alkaline conditions, the minimal effect on enzyme activity is at pH 8.6 [Lin 2013]
Cloning in Coprinopsis cinerea: gene CcLCC5I, expresssion in Pichia pastoris GS115 [Lin 2013]; expression in Pichia pastoris [Wang 2014]; heterologous expression of lcc9 in Pichia pastoris GS115 [Xu 2019]
Purification in Coprinopsis cinerea: further purification of the commercial preparation by anion exchange chromatography [Kulys 2005]
Names used in Coprinopsis cinerea: CcLCC6 [Wang 2014]; Lcc9 [Xu 2019]

References:
[Xu 2001] Xu, F. Dioxygen reactivity of laccase: dependence on laccase source, pH, and anion inhibition (2001), Appl. Biochem. Biotechnol., 95, 125-133.
[D'Annibale 1996] D'Annibale, A.; Celletti, D.; Felici, M.; Di Mattia, E.; Giovannozzi-Sermanni, G. Substrate specificity of laccase from Lentinus edodes (1996), Acta Biotechnol., 16, 257-270.
[Kiiskinen 2002] Kiiskinen, L.L.; Viikari, L.; Kruus, K. Purification and characterisation of a novel laccase from the ascomycete Melanocarpus albomyces (2002), Appl. Microbiol. Biotechnol., 59, 198-204.
[Nagai 2003] Nagai, M.; Kawata, M.; Watanabe, H.; Ogawa, M.; Saito, K.; Takesawa, T.; Kanda, K.; Sato, T. Important role of fungal intracellular laccase for melanin synthesis: purification and characterization of an intracellular laccase from Lentinula edodes fruit bodies (2003), Microbiology, 149, 2455-2462.
[Kiiskinen 2004] Kiiskinen, L.L.; Kruus, K.; Bailey, M.; Ylosmaki, E.; Siika-Aho, M.; Saloheimo, M. Expression of Melanocarpus albomyces laccase in Trichoderma reesei and characterization of the purified enzyme (2004), Microbiology, 150, 3065-3074.
[Lu 2007] Lu, L.; Zhao, M.; Zhang, B.B.; Yu, S.Y.; Bian, X.J.; Wang, W.; Wang, Y. Purification and characterization of laccase from Pycnoporus sanguineus and decolorization of an anthraquinone dye by the enzyme (2007), Appl. Microbiol. Biotechnol., 74, 1232-1239.
[Garcia 2007] Garcia, T.A.; Santiago, M.F.; Ulhoa, C.J. Studies on the Pycnoporus sanguineus CCT-4518 laccase purified by hydrophobic interaction chromatography (2007), Appl. Microbiol. Biotechnol., 75, 311-318.
[Hakulinen 2006] Hakulinen, N.; Kruus, K.; Koivula, A.; Rouvinen, J. A crystallographic and spectroscopic study on the effect of X-ray radiation on the crystal structure of Melanocarpus albomyces laccase (2006), Biochem. Biophys. Res. Commun., 350, 929-934.
[Kulys 2005] Kulys, J.; Vidziunaite, R. Kinetics of laccase-catalysed TEMPO oxidation (2005), J. Mol. Catal. B, 37, 79-83.
[Sakamoto 2008] Sakamoto, Y.; Nakade, K.; Yano, A.; Nakagawa, Y.; Hirano, T.; Irie, T.; Watanabe, H.; Nagai, M.; Sato, T. Heterologous expression of lcc1 from Lentinula edodes in tobacco BY-2 cells results in the production an active, secreted form of fungal laccase (2008), Appl. Microbiol. Biotechnol., 79, 971-980.
[Vite-Vallejo 2009] Vite-Vallejo, O.; Palomares, L.; Dantan-Gonzalez, E.; Ayala-Castro, H.; Marti­nez-Anaya, C.; Valderrama, B.; Folch-Mallol, J. The role of N-glycosylation on the enzymatic activity of a Pycnoporus sanguineus laccase (2009), Enzyme Microb. Technol., 45, 233-239.
[Andberg 2009] Andberg, M.; Hakulinen, N.; Auer, S.; Saloheimo, M.; Koivula, A.; Rouvinen, J.; Kruus, K. Essential role of the C-terminus in Melanocarpus albomyces laccase for enzyme production, catalytic properties and structure (2009), FEBS J., 276, 6285-6300.
[Munusamy 2008] Munusamy, U.; Sabaratnam, V.; Muniandy, S.; Abdullah, N.; Pandey, A.; Jones, E. Characterisation of laccase from Pycnoporus sanguineus KUM 60953 and KUM 60954 (2008), J. Biol. Sci., 8, 866-873.
[Frasconi 2010] Frasconi, M.; Favero, G.; Boer, H.; Koivula, A.; Mazzei, F. Kinetic and biochemical properties of high and low redox potential laccases from fungal and plant origin (2010), Biochim. Biophys. Acta, 1804, 899-908.
[Lin 2013] Lin, Y.; Zhang, Z.; Tian, Y.; Zhao, W.; Zhu, B.; Xu, Z.; Peng, R.; Yao, Q. Purification and characterization of a novel laccase from Coprinus cinereus and decolorization of different chemically dyes (2013), Mol. Biol. Rep., 40, 1487-1494.
[Forootanfar 2016] Forootanfar, H.; Faramarzi, M.A. Insights into laccase producing organisms, fermentation states, purification strategies, and biotechnological applications (2016), Biotechnol. Prog., 31, 1443-1463 .
[Wang 2014] Wang, B.; Wang, L.; Lin, Y.; Han, Q.; Han, J.; Gao, J.; Tian, Y.; Zhao, W.; Peng, R.; Yao, Q. Purification and characterization of a laccase from Coprinopsis cinerea in Pichia pastoris (2014), World J. Microbiol. Biotechnol., 30, 1199-1206 .
[Stanzione 2020] Stanzione, I.; Pezzella, C.; Giardina, P.; Sannia, G.; Piscitelli, A. Beyond natural laccases extension of their potential applications by protein engineering (2020), Appl. Microbiol. Biotechnol., 104, 915-924 .
[Xu 2019] Xu, G.; Wang, J.; Yin, Q.; Fang, W.; Xiao, Y.; Fang, Z. Expression of a thermo- and alkali-philic fungal laccase in Pichia pastoris and its application (2019), Protein Expr. Purif., 154, 16-24 .